G-protein-coupled-receptors (cpd27095) in ModelSEED biochemistry

Synonyms: GPCR; GPLR; a 7TM receptor; a G protein-coupled receptor; a heptahelical receptor; a serpentine receptor; a seven-transmembrane domain receptor

MetaCyc G-protein-coupled-receptors

Consumed in:
- ATP + G-protein-coupled-receptors <=> ADP + Phos-G-protein-coupled-receptors (rxn17685, EC 2.7.11.16)
- ATP + G-protein-coupled-receptors <=> ADP (rxn41638, EC 2.7.11.16)